One subsystem of iCN718, a genome-scale metabolic model of Acinetobacter baumannii AYE: 1 reaction and 1 gene.

1. Phosphate transport in/out via three Na+ symporter
   3 Sodium [extracellular space] + Phosphate [extracellular space] => 3 Sodium [cytosol] + Phosphate [cytosol]
   Genes: ABAYE_RS15815

Subsystem: PI transport